Gabra1+Gabrb3
Organism: Mus musculus

Ligands in cell-cell communication lists:
Slc32a1+Gad1: listed by CellChatDB v2; GABA-A signalling; non-protein signaling; PMID 34417930, 23038269
Slc32a1+Gad2: listed by CellChatDB v2; GABA-A signalling; non-protein signaling; PMID 34417930, 23038269
Slc6a1+Gad1: listed by CellChatDB v2; GABA-A signalling; non-protein signaling; PMID 34417930, 23038269
Slc6a1+Gad2: listed by CellChatDB v2; GABA-A signalling; non-protein signaling; PMID 34417930, 23038269
Slc6a11+Gad1: listed by CellChatDB v2; GABA-A signalling; non-protein signaling; PMID 34417930, 23038269
Slc6a11+Gad2: listed by CellChatDB v2; GABA-A signalling; non-protein signaling; PMID 34417930, 23038269
Slc6a12+Gad1: listed by CellChatDB v2; GABA-A signalling; non-protein signaling; PMID 34417930, 23038269
Slc6a12+Gad2: listed by CellChatDB v2; GABA-A signalling; non-protein signaling; PMID 34417930, 23038269
Slc6a13+Gad1: listed by CellChatDB v2; GABA-A signalling; non-protein signaling; PMID 34417930, 23038269
Slc6a13+Gad2: listed by CellChatDB v2; GABA-A signalling; non-protein signaling; PMID 34417930, 23038269
Slc6a6+Gad1: listed by CellChatDB v2; GABA-A signalling; non-protein signaling; PMID 34417930, 23038269
Slc6a6+Gad2: listed by CellChatDB v2; GABA-A signalling; non-protein signaling; PMID 34417930, 23038269
Slc6a8+Gad1: listed by CellChatDB v2; GABA-A signalling; non-protein signaling; PMID 34417930, 23038269
Slc6a8+Gad2: listed by CellChatDB v2; GABA-A signalling; non-protein signaling; PMID 34417930, 23038269